SPRR2G: innate immunity interactions
Curated in InnateDB. Organism: Homo sapiens.

SUZ12 interacts with SPRR2G (physical association). anti bait coimmunoprecipitation, epithelial cell, prostate gland, PMID 24457600; affinity chromatography technology, PMID 24457600